CERS6 (Homo sapiens): relations recorded in PhosphoSitePlus

CERS6 has its phosphorylation controlled by CSNK2A1 [PMID 20363803, 21983960, 26887952].